HOXB1 (homeobox B1)
Homo sapiens, OmniPath curated transcription factor targets

Targets, with the resources that list them (2):
- OTX2 (orthodenticle homeobox 2): CollecTRI, DoRothEA, ExTRI, RegNetwork, SIGNOR, TRED; PMID 9556594
- TCF4 (transcription factor 4): CollecTRI, DoRothEA, TRRUST; PMID 15126340
